Organism: Agrobacterium fabrum (strain C58 / ATCC 33970) (Agrobacterium tumefaciens (strain C58))

Sub-pathway: (S)-malate from fumarate
Step 1 of 1: Fumarate hydratase class II, gene fumC (Atu1616), UniProt Q8UEY7, EC 4.2.1.2
  (S)-malate = fumarate + H2O [RHEA:12460]
  Location: Cytoplasm
  Evidence for the pathway: by sequence model

Sub-pathway: oxaloacetate from (S)-malate (quinone route)
Step 1 of 1: Probable malate:quinone oxidoreductase, gene mqo (Atu0811), UniProt Q8UH73, EC 1.1.5.4
  (S)-malate + a quinone = a quinol + oxaloacetate [RHEA:46012]
  Cofactors: FAD
  Evidence for the pathway: by sequence model

Sub-pathway: succinate from succinyl-CoA (ligase route)
Step 1 of 1: Succinate--CoA ligase [ADP-forming] subunit beta, gene sucC (Atu2638), UniProt Q8UC60, EC 6.2.1.5
  succinyl-CoA + ADP + phosphate => succinate + ATP + CoA [RHEA:17661]
  succinyl-CoA + GDP + phosphate => GTP + succinate + CoA [RHEA:22120]
  Cofactors: Mg(2+)
  Evidence for the pathway: by sequence model

Pathway: tricarboxylic acid cycle (carbohydrate metabolism) in Agrobacterium fabrum (strain C58 / ATCC 33970) (Agrobacterium tumefaciens (strain C58)).
